NAV2: pathway-derived functional interactions
Reactome functional interaction network. Organism: Homo sapiens.

- NAV2 is acted on by [expression control] EP300.